GABARAPL1 (Homo sapiens): relations recorded in Comparative Toxicogenomics Database
This database curates links between chemicals and genes. Its gene-to-gene pairs are inferred by rule, often only because both genes are linked to the same chemical, so the cited papers may not show a direct effect.

GABARAPL1 has its expression controlled by PPARA [PMID 19710929]; TNF [PMID 33609687].
GABARAPL1 is affected by 17beta-estradiol [PMID 31614463, 32145629]; 2,3,7,8-tetrachlorodibenzodioxine [PMID 20106945, 21632981, 32109520]; 5-aza-2'-deoxycytidine [PMID 17145863, 19194470]; Copper [PMID 20971185]; N(alpha)-methyl-L-tryptophan [PMID 31054353]; N-benzyloxycarbonyl-L-leucyl-L-leucyl-L-leucinal [PMID 31806706]; Rosiglitazone [PMID 16982809, 25596134]; Zinc deficiency [PMID 18593933]; adefovir pivoxil [PMID 25596134]; aflatoxin B1 [PMID 21641981]; all-trans-retinoic acid [PMID 23724009, 23830798, 33167477]; atrazine [PMID 22378314]; avobenzone [PMID 31016361]; benzo[a]pyrene [PMID 20106945, 21569818, 21632981, 22316170, 26238291]; benzoates [PMID 29472718]; beta-naphthoflavone [PMID 19737606]; bisphenol A [PMID 30903817]; bortezomib [PMID 20977926]; cadmium dichloride [PMID 25596134]; chloroacetaldehyde [PMID 25596134]; cidofovir anhydrous [PMID 25596134]; cisplatin [PMID 21074548, 25596134, 27594783]; clodronic acid [PMID 25596134]; cobalt dichloride [PMID 19320972, 19376846, 24386269]; copper(II) oxide [PMID 22077320].
GABARAPL1 is affected by copper(II) sulfate [PMID 19549813]; crotonaldehyde [PMID 20471460]; cyclosporin A [PMID 20106945, 25562108, 25596134]; cytarabine [PMID 21198554]; diallyl trisulfide [PMID 34995734]; dicrotophos [PMID 28302478]; dioxygen [PMID 25596134]; doxorubicin [PMID 29803840]; hydrogen peroxide [PMID 18951874, 20044591]; iron dichloride [PMID 35984750]; mercury dibromide [PMID 26272509]; methylisothiazolinone [PMID 31629900]; methylmercury chloride [PMID 28001369]; nickel atom [PMID 23195993]; nickel sulfate [PMID 22714537]; niclosamide [PMID 36318118]; ozone [PMID 35430440]; p-chloromercuribenzoic acid [PMID 26272509]; phenethyl isothiocyanate [PMID 26678675]; phenylmercury acetate [PMID 26272509]; pirinixic acid [PMID 19710929]; silicon dioxide [PMID 25895662]; sodium arsenite [PMID 34032870]; sulforaphane [PMID 26833863]; theophylline [PMID 18951874].
GABARAPL1 is affected by troglitazone [PMID 19140230]; trovafloxacin [PMID 33609687]; tunicamycin [PMID 22378314, 33545341]; urethane [PMID 28818685]; valproic acid [PMID 19101580, 20546886, 29154799]; zoledronic acid [PMID 24714768, 25596134].